A biochemical reaction

Equation
Acetyl-CoA + (+)-Neomenthol <=> CoA + Neomenthyl acetate

Compounds
  CoA (C00010, C21H36N7O16P3S)
  Acetyl-CoA (C00024, C23H38N7O17P3S)
  (+)-Neomenthol (C00553, C10H20O)
  Neomenthyl acetate (C16825, C12H22O2)

Substrate-product pairs
  CoA / Acetyl-CoA (RC00004)
  (+)-Neomenthol / Neomenthyl acetate (RC00055)

This reaction is acetyl-CoA:monoterpenol O-acetyltransferase.
KEGG reaction R08531

Enzymes
  monoterpenol O-acetyltransferase (EC 2.3.1.69)
